Mitochondrial pathway: mtDNA stability and decay
Species: Homo sapiens
Database: MitoCarta3.0 (Rath et al. 2021, PMID:33174596)
Parent terms: is a mtDNA maintenance

Members (3):
- ENDOG (endonuclease G): (intermembrane space)
- EXOG (exo/endonuclease G): (inner membrane)
- MGME1 (mitochondrial genome maintenance exonuclease 1): (matrix)
